Pathway: L-lysine biosynthesis via DAP pathway
Organism: Burkholderia ambifaria (strain ATCC BAA-244 / DSM 16087 / CCUG 44356 / LMG 19182 / AMMD) (Burkholderia cepacia (strain AMMD))

Class: Amino-acid biosynthesis

Sub-pathway: (S)-tetrahydrodipicolinate from L-aspartate
Step 4 of 4: 4-hydroxy-tetrahydrodipicolinate reductase, gene dapB (Bamb_0546), UniProt Q0BIB8, EC 1.17.1.8
  (S)-2,3,4,5-tetrahydrodipicolinate + NAD(+) + H2O = (2S,4S)-4-hydroxy-2,3,4,5-tetrahydrodipicolinate + NADH + H(+) [RHEA:35323]
  (S)-2,3,4,5-tetrahydrodipicolinate + NADP(+) + H2O = (2S,4S)-4-hydroxy-2,3,4,5-tetrahydrodipicolinate + NADPH + H(+) [RHEA:35331]
  Location: Cytoplasm
  Function: Catalyzes the conversion of 4-hydroxy-tetrahydrodipicolinate (HTPA) to tetrahydrodipicolinate.
  Evidence for the pathway: by sequence model

Sub-pathway: LL-2,6-diaminopimelate from (S)-tetrahydrodipicolinate (succinylase route)
Step 1 of 3: 2,3,4,5-tetrahydropyridine-2,6-dicarboxylate N-succinyltransferase, gene dapD (Bamb_2062), UniProt Q0BE05, EC 2.3.1.117
  (S)-2,3,4,5-tetrahydrodipicolinate + succinyl-CoA + H2O = (S)-2-succinylamino-6-oxoheptanedioate + CoA [RHEA:17325]
  Location: Cytoplasm
  Evidence for the pathway: by sequence model
Step 3 of 3: Succinyl-diaminopimelate desuccinylase, gene dapE (Bamb_2064), UniProt Q0BE03, EC 3.5.1.18
  N-succinyl-(2S,6S)-2,6-diaminopimelate + H2O = (2S,6S)-2,6-diaminopimelate + succinate [RHEA:22608]
  Cofactors: Zn(2+), Co(2+)
  Function: Catalyzes the hydrolysis of N-succinyl-L,L-diaminopimelic acid (SDAP), forming succinate and LL-2,6-diaminopimelate (DAP), an intermediate involved in the bacterial biosynthesis of lysine and meso-diaminopimelic acid, an essential component of bacterial cell walls.
  Evidence for the pathway: by sequence model

Sub-pathway: DL-2,6-diaminopimelate from LL-2,6-diaminopimelate
Step 1 of 1: Diaminopimelate epimerase, gene dapF (Bamb_3131), UniProt Q0BAY6, EC 5.1.1.7
  (2S,6S)-2,6-diaminopimelate = meso-2,6-diaminopimelate [RHEA:15393]
  Location: Cytoplasm
  Function: Catalyzes the stereoinversion of LL-2,6-diaminopimelate (L,L-DAP) to meso-diaminopimelate (meso-DAP), a precursor of L-lysine and an essential component of the bacterial peptidoglycan.
  Evidence for the pathway: by sequence model
